Pathway figure: Convergent evolution in biosynthesis of cyanogenic defence compounds in plants and insects
Paper: Convergent evolution in biosynthesis of cyanogenic defence compounds in plants and insects. Niels Bjerg Jensen, et al. Nat Commun. 2011 Apr;2:273. PMC4354137, Figure 2

Caption: Plant (green) and Zygaena enzymes (maroon) are shown. , .
